PurR regulon
Streptococcus gordonii str. Challis substr. CH1, RegPrecise 3

Biological process: Purine metabolism
Effector: 5-phosphoribosyl 1-pyrophosphate
Regulator family: PurR
Regulator locus tag: SGO_0202
Regulog: PurR - Streptococcaceae
Regulator type: Transcription factor
Regulation mode: repressor
Size: 14 genes in 5 operons
Method: comparative genomics reconstruction; positions are relative to the first gene's start codon

Regulated operons:
- purC-purL-purF-purM-purN-SGO_0039-purH. Site: AAAGGCGAACATT at -16 (score 4.8). Genes: purC (SGO_0034): Phosphoribosylaminoimidazole-succinocarboxamide synthase (EC 6.3.2.6); purL (SGO_0035): Phosphoribosylformylglycinamidine synthase, synthetase subunit (EC 6.3.5.3) / Phosphoribosylformylglycinamidine synthase, glutamine amidotransferase subunit (EC 6.3.5.3); purF (SGO_0036): Amidophosphoribosyltransferase (EC 2.4.2.14); purM (SGO_0037): Phosphoribosylformylglycinamidine cyclo-ligase (EC 6.3.3.1); purN (SGO_0038): Phosphoribosylglycinamide formyltransferase (EC 2.1.2.2); SGO_0039: Hypothetical protein; purH (SGO_0040): IMP cyclohydrolase (EC 3.5.4.10) / Phosphoribosylaminoimidazolecarboxamide formyltransferase (EC 2.1.2.3).
- guaC. Site: ATTTCCGAACGTT at -146 (score 4.7). Genes: guaC (SGO_1159): GMP reductase (EC 1.7.1.7).
- fhs. Site: AAACACGAACAAT at -95 (score 4.8). Genes: fhs (SGO_1210): Formate--tetrahydrofolate ligase (EC 6.3.4.3).
- purD-carB2-purE-purK. Site: TAAAACGAACGAT at -121 (score 4.5). Genes: purD (SGO_2092): Phosphoribosylamine--glycine ligase (EC 6.3.4.13); carB2 (SGO_2091): Carbamoyl-phosphate synthase large subunit (EC 6.3.5.5) paralog; purE (SGO_2090): Phosphoribosylaminoimidazole carboxylase catalytic subunit (EC 4.1.1.21); purK (SGO_2089): Phosphoribosylaminoimidazole carboxylase ATPase subunit (EC 4.1.1.21).
- purR. Site: AAAAACGAGCATT at -85 (score 4.6). Genes: purR (SGO_0202): Purine metabolism transcriptional regulator PurR, PurR family.
